Possible Homo sapiens genes, matched automatically to the figure's text: DYNLL1, PRKAB1, NLRP1, MAP1LC3A, MTOR, PRKAB2, NUTM1, PRKAG2, PRKAG3, PRKAG1, ATG5, PRKAA1, PRKAA2

Caption: Schematic summarizing how ANE decreases cisplatin toxicity in OSCC cells by inducing autophagy, and that the ROS and AMPK/mTOR pathways were involved in this process. Non-toxic concentration of ANE could induce autophagy via activation of the AMPK/ROS signaling pathway coincided with the activation of ROS accumulation. The ANE-induced autophagy was related with decreased cisplatin toxicity in OSCC cells.
Paper: Autophagy Induced by Areca Nut Extract Contributes to Decreasing Cisplatin Toxicity in Oral Squamous Cell Carcinoma Cells: Roles of Reactive Oxygen Species/AMPK Signaling. Zhi Xu, et al. Int J Mol Sci. 2017 Mar;18(3):524. PMC5372540, F6
Pathway figure: Schematic summarizing how ANE decreases cisplatin toxicity in OSCC cells by inducing autophagy, and that the ROS and AMPK/mTOR pathways were involved in this process
